Clomipramine
KEGG drug group DG00929

Class:
Neuropsychiatric agent
DG01730  Non-selective monoamine reuptake inhibitor
DG01728  Tricyclic antidepressant
Metabolizing enzyme substrate
DG01892  CYP1A2 substrate
DG01639  CYP2C19 substrate
DG01644  CYP2D6 substrate
DG01633  CYP3A/CYP3A4 substrate
DG02913  CYP3A4 substrate

Members:
D07727  Clomipramine (INN)
D00811  Clomipramine hydrochloride (JP19/USP)  <JP/US>

Comment:
ATC code: N06AA04
